SynGO synapse annotation of P2ry4
Organism: Rattus norvegicus
Type: Gene Ontology causal activity model
Rationale: The paper defines pharmacological finger print to implicate P2Y receptors in modulation of transmitter release. Selected figures independently show subcellular fractionation/western blotting and immunocytochemical staining of isolated synaptosomes. Using commercial antibodies characterized for selective signal upon recombinant expression of cDNA the authors evidence both pre (Figure 5C) and post (6B) synaptic localization. 27/10/2017 Pim - The functional data shown in Figs.1-3 is not specific at the gene paralog level. Gene level involvement is inferred from the integration of gene expression data that assumes that the effects shown with non-specific pharmacological tools are mediated by the gene with the highest expression. - I agree to making this BP annotation w/o direct gene level intervention to capture the involvement of purinergic receptors at the synapse. - Two annotations will be made in this phase of the project relating to the data in Fig.3 ('regulation of presynaptic cytosolic calcium levels (GO:0099509)') and in Fig.1-2 ('regulation of SV exocytosis') - The signaling role of the receptors ('purinergic receptor signaling pathway (GO:0035587)') will be implemented in next phase of the project.. Experimental description: Materials and methods: Male Wistar (6-8 weeks of age 140-160g; Harlan Iberica, Barcelona, Spain) were used throughout this study.......

Annotated activities:
1. activity of P2ry4 [cell fractionation, immunodetection assay, pharmacological assay, qualitative western immunoblotting, radioisotope assay, wide-field fluorescence microscopy: PMID 16000618]
   part of: regulation of synaptic vesicle exocytosis (occurs in glutamatergic synapse (part of hippocampal formation)) [PMID 16000618]

Gene products: P2ry4